Gluconeogenesis
Source: PathBank, through Pathway Commons. Organism: Homo sapiens.
These relations were computed from reaction records, so a cited paper may support only one of the underlying steps.

Relations between its molecules:
- ALDOA catalyses a step that precedes the step catalysed by ALDOB [PMID 2469152, 2649152]; FBP1 [PMID 2649152, 8387495]; GAPDH [PMID 183598, 2649152, 2793178, 3170585, 3355497, 6696436 and 5 more]; TPI1 [PMID 999838, 2649152, 3355497, 6434534, 6696436, 7717389 and 2 more].
- ALDOB catalyses a step that precedes the step catalysed by ALDOA [PMID 2649152]; FBP1 [PMID 2469152, 8387495]; GAPDH [PMID 183598, 2469152, 2793178, 3170585, 3355497, 6696436 and 7 more]; TPI1 [PMID 999838, 2469152, 2649152, 3355497, 6434534, 6696436 and 3 more].
- BPGM catalyses a step that precedes the step catalysed by GAPDH [PMID 10714828, 15949708, 17052986]; PANK1, PGAM2; PGAM1 [PMID 254224, 15949708, 17052986, 28245076, 28245077]; PGK1 [PMID 254224, 15949708, 17052986, 18463139, 21045285, 28245076 and 1 more].
- ENO1 catalyses a step that precedes the step catalysed by PCK1; PGAM2 [PMID 1369209, 2543188].
- FBP1 catalyses a step that precedes the step catalysed by GPI [PMID 819039, 7989588, 8387495, 9382095, 9678974, 11371164 and 1 more].
- G6PC1 catalyses a step that precedes the step catalysed by GPI, HK2, PGM1, SLC37A4.
- GALM catalyses a step that precedes the step catalysed by HK2.
- GAPDH catalyses a step that precedes the step catalysed by ALDOA [PMID 2649152, 3170585]; ALDOB [PMID 2469152, 3170585, 6765112, 10714828, 12626877]; BPGM [PMID 183598, 2793178, 3170585, 4555506, 5687724, 7144574 and 6 more]; LDHA; TPI1 [PMID 999838, 3170585].
- GPI catalyses a step that precedes the step catalysed by G6PC1; PGM1 [PMID 2241164, 4829444, 7902568, 7989588, 8530082, 11371164 and 4 more]; SLC37A4 [PMID 7989588, 9428641, 9758626, 11371164, 13538944, 18337460 and 2 more].
- HK2 catalyses a step that precedes the step catalysed by G6PC1; GPI [PMID 2241164, 8530082, 19064002]; PGM1 [PMID 1871135, 2177945, 2533352, 4829444, 7150652, 7902568 and 10 more]; SLC37A4 [PMID 1871135, 7150652, 8325892, 8786021, 9428641, 9493266 and 8 more].
- LDHA catalyses a step that precedes the step catalysed by GAPDH, MDH2, MPC1; PC [PMID 6548474, 9927705, 15987839].
- MDH2 catalyses a step that precedes the step catalysed by LDHA; PCK1 [PMID 2981716, 13438893, 20167786]; SLC25A11 [PMID 9933076, 14598172, 15565635].
- MPC1 catalyses a step that precedes the step catalysed by PC [PMID 4822737, 4826475, 9585002, 9597748, 10229653, 11945601 and 14 more].
- PANK1 catalyses a step that precedes the step catalysed by BPGM, GAPDH.
- PC catalyses a step that precedes the step catalysed by MDH2 [PMID 6548474, 9933076, 15565635]; PCK1.
- PCK1 catalyses a step that precedes the step catalysed by ENO1 [PMID 1369209, 2981716, 13438893]; MDH2.
- PGAM1 catalyses a step that precedes the step catalysed by BPGM [PMID 254224, 15949708, 17052986, 28245076, 28245077]; PANK1, PGAM2; PGK1 [PMID 254224, 2543188, 15949708, 17052986, 18463139, 28245076 and 1 more].
- PGAM2 catalyses a step that precedes the step catalysed by BPGM, PANK1, PGAM1; ENO1 [PMID 1369209, 2462567, 2543188, 2846554, 3208766, 3529090 and 6 more]; PGK1 [PMID 2543188, 18463139].
- PGK1 catalyses a step that precedes the step catalysed by BPGM [PMID 254224, 8440681, 15949708, 17052986, 18463139, 21045285 and 2 more]; GAPDH [PMID 3170585, 10714828, 18463139].
- PGM1 catalyses a step that precedes the step catalysed by G6PC1 [PMID 2533352, 8211187]; GPI [PMID 2241164, 4829444, 8530082, 19064002]; SLC37A4.
- TPI1 catalyses a step that precedes the step catalysed by ALDOA [PMID 999838, 2649152]; ALDOB [PMID 999838, 2469152]; GAPDH [PMID 999838, 3170585].
- Glyceric acid 1,3-biphosphate is consumed under control of BPGM, GAPDH.
- water is consumed under control of FBP1.
- hydron is consumed under control of LDHA, MDH2.
- ATP is consumed under control of PC.
- Each of NAD(+), NADH is consumed under control of GAPDH, LDHA, MDH2.
- beta-D-glucose is consumed under control of GALM, HK2.
- Each of keto-D-fructose 6-phosphate, beta-D-glucose 6-phosphate is consumed under control of GPI.
- Each of GTP, carbon dioxide, GDP is consumed under control of PCK1.
- D-glucopyranose 1-phosphate is consumed under control of G6PC1, PGM1.
- dihydroxyacetone phosphate is consumed under control of ALDOA, ALDOB, TPI1.
- keto-D-fructose 1,6-bisphosphate is consumed under control of ALDOA, FBP1; ALDOB [PMID 6765112, 12626877].
- 3-phosphoglyceric acid is consumed under control of BPGM, PANK1, PGAM1, PGAM2, PGK1.
- glyceraldehyde 3-phosphate is consumed under control of ALDOA, ALDOB, GAPDH, TPI1.
- hydrogencarbonate is consumed under control of PC [PMID 4826475, 6548474, 9585002, 9597748, 10229653, 12437512 and 4 more].
- 2,3-bisphospho-D-glyceric acid is consumed under control of BPGM, PGAM1.
- 2-phospho-D-glyceric acid is consumed under control of ENO1, PGAM2.
- alpha-D-glucose is consumed under control of GALM [PMID 12753898]; HK2 [PMID 1871135, 7150652, 8325892, 8786021, 9493266, 11780755 and 3 more].
- phosphoric acid is consumed under control of GAPDH.
- oxaloacetic acid is consumed under control of MDH2, PCK1.
- pyruvic acid is consumed under control of LDHA, PC.
- D-glucopyranose is consumed under control of G6PC1 [PMID 8384451, 11946414].
- D-glucopyranose 6-phosphate is consumed under control of G6PC1 [PMID 8211187]; GPI; PGM1 [PMID 2533352].
- (S)-lactic acid is consumed under control of LDHA.
- phosphoenolpyruvic acid is consumed under control of ENO1, PCK1.
- malic acid is consumed under control of MDH2.
- Glyceric acid 1,3-biphosphate is used to produce 2,3-bisphospho-D-glyceric acid, NAD(+), glyceraldehyde 3-phosphate, phosphoric acid.
- water is used to produce keto-D-fructose 6-phosphate, phosphate(3-).
- hydron is used to produce (S)-lactic acid, NAD(+), malic acid.
- Each of ATP, hydrogencarbonate is used to produce ADP, oxaloacetic acid, phosphate(3-).
- NAD(+) is used to produce Glyceric acid 1,3-biphosphate, NADH, hydron, oxaloacetic acid, pyruvic acid.
- beta-D-glucose is used to produce alpha-D-glucose, beta-D-glucose 6-phosphate.
- keto-D-fructose 6-phosphate is used to produce D-glucopyranose 6-phosphate, beta-D-glucose 6-phosphate.
- GTP is used to produce carbon dioxide, phosphoenolpyruvic acid; GDP [PMID 8774883, 11604548, 15780592, 17097148, 17604717, 18466115 and 2 more].
- D-glucopyranose 1-phosphate is used to produce D-glucopyranose, D-glucopyranose 6-phosphate.
- dihydroxyacetone phosphate is used to produce glyceraldehyde 3-phosphate, keto-D-fructose 1,6-bisphosphate.
- carbon dioxide is used to produce GTP, oxaloacetic acid.
- keto-D-fructose 1,6-bisphosphate is used to produce dihydroxyacetone phosphate, glyceraldehyde 3-phosphate, keto-D-fructose 6-phosphate, phosphate(3-).
- NADH is used to produce (S)-lactic acid, NAD(+), glyceraldehyde 3-phosphate, malic acid, phosphoric acid.
- 3-phosphoglyceric acid is used to produce 2,3-bisphospho-D-glyceric acid, 2-phospho-D-glyceric acid, Glyceric acid 1,3-biphosphate.
- glyceraldehyde 3-phosphate is used to produce Glyceric acid 1,3-biphosphate, NADH, dihydroxyacetone phosphate, keto-D-fructose 1,6-bisphosphate.
- GDP is used to produce GTP [PMID 9853756, 11752597, 17084085]; oxaloacetic acid.
- beta-D-glucose 6-phosphate is used to produce keto-D-fructose 6-phosphate.
- 2,3-bisphospho-D-glyceric acid is used to produce 3-phosphoglyceric acid, Glyceric acid 1,3-biphosphate.
- 2-phospho-D-glyceric acid is used to produce 3-phosphoglyceric acid, phosphoenolpyruvic acid.
- alpha-D-glucose is used to produce D-glucopyranose 6-phosphate, beta-D-glucose.
- phosphoric acid is used to produce Glyceric acid 1,3-biphosphate, NADH.
- oxaloacetic acid is used to produce GDP, NAD(+), carbon dioxide, malic acid, phosphoenolpyruvic acid.
- pyruvic acid is used to produce (S)-lactic acid, ADP, NAD(+), oxaloacetic acid, phosphate(3-).
- D-glucopyranose is used to produce D-glucopyranose 6-phosphate.
- D-glucopyranose 6-phosphate is used to produce D-glucopyranose, D-glucopyranose 1-phosphate, keto-D-fructose 6-phosphate.
- (S)-lactic acid is used to produce NADH, hydron, pyruvic acid.
- phosphoenolpyruvic acid is used to produce 2-phospho-D-glyceric acid, GTP, oxaloacetic acid.
- malic acid is used to produce NADH, hydron, oxaloacetic acid.
- ALDOA controls production of dihydroxyacetone phosphate, glyceraldehyde 3-phosphate, keto-D-fructose 1,6-bisphosphate.
- ALDOB controls production of dihydroxyacetone phosphate, glyceraldehyde 3-phosphate; keto-D-fructose 1,6-bisphosphate [PMID 6765112, 12626877].
- BPGM controls production of 2,3-bisphospho-D-glyceric acid, 3-phosphoglyceric acid, Glyceric acid 1,3-biphosphate.
- ENO1 controls production of 2-phospho-D-glyceric acid, phosphoenolpyruvic acid.
- FBP1 controls production of keto-D-fructose 6-phosphate, phosphate(3-).
- G6PC1 controls production of D-glucopyranose [PMID 8211187, 8407995, 9497333, 10078553, 11297555, 12370122 and 3 more]; D-glucopyranose 6-phosphate.
- GALM controls production of beta-D-glucose [PMID 12753898]; alpha-D-glucose.
- GAPDH controls production of Glyceric acid 1,3-biphosphate, NAD(+), NADH, glyceraldehyde 3-phosphate, phosphoric acid.
- GPI controls production of D-glucopyranose 6-phosphate, beta-D-glucose 6-phosphate, keto-D-fructose 6-phosphate.
- HK2 controls production of beta-D-glucose 6-phosphate; D-glucopyranose 6-phosphate [PMID 2177945, 21177945].
- LDHA controls production of (S)-lactic acid, NAD(+), NADH, hydron, pyruvic acid.
- MDH2 controls production of NAD(+), NADH, hydron, malic acid, oxaloacetic acid.
- Each of PANK1, PGK1 controls production of Glyceric acid 1,3-biphosphate.
- PC controls production of ADP, oxaloacetic acid, phosphate(3-).
- PCK1 controls production of GDP, GTP, carbon dioxide, oxaloacetic acid, phosphoenolpyruvic acid.
- PGAM1 controls production of 2,3-bisphospho-D-glyceric acid, 3-phosphoglyceric acid.
- PGAM2 controls production of 2-phospho-D-glyceric acid, 3-phosphoglyceric acid.
- PGM1 controls production of D-glucopyranose 1-phosphate; D-glucopyranose 6-phosphate [PMID 2533352].
- TPI1 controls production of dihydroxyacetone phosphate, glyceraldehyde 3-phosphate.
- Glyceric acid 1,3-biphosphate reacts with NADH.
- water reacts with keto-D-fructose 1,6-bisphosphate.
- hydron reacts with NADH, oxaloacetic acid, pyruvic acid.
- ATP reacts with hydrogencarbonate, pyruvic acid.
- NAD(+) reacts with (S)-lactic acid, glyceraldehyde 3-phosphate, malic acid, phosphoric acid.
- GTP reacts with oxaloacetic acid.
- dihydroxyacetone phosphate reacts with glyceraldehyde 3-phosphate.
- carbon dioxide reacts with GDP, phosphoenolpyruvic acid.
- NADH reacts with oxaloacetic acid, pyruvic acid.
- 3-phosphoglyceric acid reacts with phosphate(3-).
- glyceraldehyde 3-phosphate reacts with phosphoric acid.
- hydrogencarbonate reacts with pyruvic acid.
- GDP reacts with phosphoenolpyruvic acid.
- phosphate(3-) reacts with D-glucopyranose.
- MPC1 controls transport of the chemical pyruvic acid.
- SLC25A11 controls transport of the chemical 2-oxoglutaric acid, malic acid.
- SLC37A4 controls transport of the chemical D-glucopyranose 6-phosphate.

Genes (23): ALDOA, ALDOB, BPGM, ENO1, FBP1, G6PC1, GALM, GAPDH, GPI, HK2, LDHA, MDH2, MPC1, PANK1, PC, PCK1, PGAM1, PGAM2, PGK1, PGM1, SLC25A11, SLC37A4, TPI1
Small molecules (32): (S)-lactic acid; 2,3-bisphospho-D-glyceric acid; 2-oxoglutaric acid; 2-phospho-D-glyceric acid; 3-phosphoglyceric acid; ADP; ATP; D-glucopyranose; D-glucopyranose 1-phosphate; D-glucopyranose 6-phosphate; GDP; GTP; Glyceric acid 1,3-biphosphate; NAD(+); NADH; alpha-D-glucose; beta-D-glucose; beta-D-glucose 6-phosphate; carbon dioxide; dihydroxyacetone phosphate; glyceraldehyde 3-phosphate; hydrogencarbonate; hydron; keto-D-fructose 1,6-bisphosphate; keto-D-fructose 6-phosphate; malic acid; oxaloacetic acid; phosphate(3-); phosphoenolpyruvic acid; phosphoric acid; pyruvic acid; water